Candidate Homo sapiens genes, from OCR of the figure and alias matching: TYK2, JAK1, IRF7, CCL4

Caption: Model schematic of Nipah virus-triggered DC immune response mechanisms and antagonist activity of the response. Detection of Nipah virus by viral sensors leads to the induction of the genes for IFNs and TNF-α, together with other genes, such as those for CCL4 and CCL5, through two positive-feedback loops mediated through the Jak/STAT pathway and NFκB, respectively. Nipah virus encodes antagonist proteins P, V, and W, which can effectively suppress the DC immune responses by targeting the key mediators in both the induction feedback loops.
Paper: Novel Nipah Virus Immune-Antagonism Strategy Revealed by Experimental and Computational Study   . Jeremy Seto, et al. J Virol. 2010 Nov;84(21):10965-10973. PMC2953155, F5
Pathway figure: Model schematic of Nipah virus-triggered DC immune response mechanisms and antagonist activity of the response
